Pathway figure: Adhesion-dependent and -independent pathways leading to DNA synthesis in ET-1-treated astrocytes
Paper: Growth Factor Activity of Endothelin-1 in Primary Astrocytes Mediated by Adhesion-Dependent and -Independent Pathways. Sylvie Cazaubon, et al. J Neurosci. 1997 Aug 15;17(16):6203-6212. PMC6568338, F8
Automatic matches of the figure's words to Homo sapiens gene names (unchecked): GRB2, RHO, SRC

Caption: Schematic representation of adhesion-dependent and -independent pathways leading to DNA synthesis in ET-1-treated astrocytes. Primary astrocytes express ET-1-receptors (ETB-R subtype) coupled via PTX-insensitive heterotrimeric G-proteins (Gq) to at least two distinct pathways: (1) the adhesion-independent activation of the ERK pathway (gray arrows) initiated by phosphorylation of Shc by a protein tyrosine kinase (PTK); PYK2 activation coincides with ERK activation and could be responsible for this phosphorylation event; and (2) the adhesion-dependent activation of FAK/Src pathway (black arrows), which requires Rho activation and stress fiber formation. Adhesion of astrocytes to ECM proteins involves integrins, heterodimeric receptors composed of α and β chains. Both signaling pathways cooperate to induce DNA synthesis in response to ET-1.
